Ethinyl Estradiol
Salvelinus alpinus, Comparative Toxicogenomics Database, MeSH D004997

Ethinyl Estradiol binds to protein:
- SHBG (PMID 15556074)

Interactions in context:
- Ethinyl Estradiol inhibits the reaction [Estradiol binds to SHBG protein] (PMID 15556074)
